Mitochondrial dysfunction in astrocytes contributes to neuroinflammatory activation of astrocytes
Mitochondrial Dysfunction in Astrocytes: A Role in Parkinson’s Disease?. Collin M. Bantle, et al. Front Cell Dev Biol. 2020;8:608026. PMC7849831, F2

Mitochondrial dysfunction in astrocytes contributes to neuroinflammatory activation of astrocytes. Mutations in PINK1 and Parkin likely elicit neuroinflammatory activation in astrocytes. (1a) After mitochondrial stress, PINK1 protein accumulates on the outer mitochondrial membrane. Phosphorylation of polyubiquitin and Parkin induces autophagosome maturation and eventually delivery to the lysosome. (1b) Loss-of-function (LOF) mutations in PINK1 and Parkin prevent PINK1 accumulation on the mitochondrial membrane and the activation of Parkin during mitochondrial stress, resulting in the accumulation of damaged mitochondria within astrocytes. This likely facilitates chronic inflammatory activation through multiple inflammatory pathways, including NLRP3 activation. (2a) Functional mitophagy prevents the release of damage-associated molecular patterns (DAMPs)/pathogen-associated molecular patterns (PAMPs) and activation of the NLR family, pyrin domain containing 3 (NLRP3) inflammasome in astrocytes. (2b) The accumulation of damaged mitochondria likely results in the release of intracellular DAMPs/PAMPs, cardiolipin, and mtROS, which activates NLRP3 and the cyclic guanosine monophosphate–adenosine monophosphate cGAMP synthase (cGAS)/stimulator of interferon genes (STING) pathway, resulting in inflammatory activation and release of interleukin (IL)-1β and IL-18, and potentially inducing the activation of microglia via extracellular release of cGAMP. (3a) Transfer of functional mitochondria from astrocytes to neurons is thought to be neuroprotective; however, whether microglia release functional mitochondria to astrocytes is elusive. (3b) Joshi et al. have shown that activated microglia can release dysfunctional and fragmented mitochondria to astrocytes. Astrocytes then transfer dysfunctional mitochondria to neurons, resulting in neuronal death. However, whether this occurs in vivo is unknown.

Possible Homo sapiens genes, matched automatically to the figure's text: CGAS, NLRP3, PINK1
